DDT (part 2 of 2)
Homo sapiens, Comparative Toxicogenomics Database, MeSH D003634

- [DDT co-treated with Dieldrin] results in increased activity of NR1I2 protein (PMID 25028461)
- DDT binds to and results in increased activity of and results in increased localization of NR1I3 protein mutant form (PMID 20686338)
- DDT inhibits the reaction [Hydrocortisone results in increased activity of NR3C1 protein] (PMID 26647222)
- DDT inhibits the reaction [Aldosterone affects the localization of NR3C2 protein] (PMID 29149346)
- DDT inhibits the reaction [Aldosterone results in increased activity of NR3C2 protein] (PMID 29149346)
- [Hexachlorocyclohexane co-treated with Aldrin co-treated with Dieldrin co-treated with Endrin co-treated with Dichlorodiphenyl Dichloroethylene co-treated with Dichlorodiphenyldichloroethane co-treated with DDT co-treated with Simvastatin] results in increased expression of NTRK1 mRNA (PMID 28263720)
- [Hexachlorocyclohexane co-treated with Aldrin co-treated with Dieldrin co-treated with Endrin co-treated with Dichlorodiphenyl Dichloroethylene co-treated with Dichlorodiphenyldichloroethane co-treated with DDT co-treated with Simvastatin] results in increased expression of NTRK2 mRNA (PMID 28263720)
- DDT inhibits the reaction [[4-(5-benzo(1,3)dioxol-5-yl-4-pyridin-2-yl-1H-imidazol-2-yl)benzamide co-treated with LDN 193189] results in increased expression of PAX6 mRNA] (PMID 32949729)
- [Hexachlorocyclohexane co-treated with Aldrin co-treated with Dieldrin co-treated with Endrin co-treated with Dichlorodiphenyl Dichloroethylene co-treated with Dichlorodiphenyldichloroethane co-treated with DDT co-treated with Simvastatin] results in increased expression of PDGFRB mRNA (PMID 28263720)
- 2-(2-amino-3-methoxyphenyl)-4H-1-benzopyran-4-one inhibits the reaction [DDT results in increased expression of PDK1 mRNA] (PMID 31724279)
- Acetylcysteine inhibits the reaction [DDT results in increased expression of PDK1 mRNA] (PMID 31724279)
- PKM protein alternative form affects the reaction [DDT results in increased expression of PDK1 mRNA] (PMID 31724279)
- DDT inhibits the reaction [16 alpha-ethyl-21-hydroxy-19-nor-4-pregnene-3,20-dione results in increased activity of PGR protein] (PMID 26022396)
- DDT inhibits the reaction [Progesterone binds to PGR protein] (PMID 14579009)
- DDT inhibits the reaction [Progesterone results in increased expression of PGR protein] (PMID 18262749)
- 2-(2-amino-3-methoxyphenyl)-4H-1-benzopyran-4-one inhibits the reaction [DDT results in increased expression of and affects the localization of PKM protein alternative form] (PMID 31724279)
- 2-(2-amino-3-methoxyphenyl)-4H-1-benzopyran-4-one inhibits the reaction [DDT results in increased expression of PKM mRNA alternative form] (PMID 31724279)
- Acetylcysteine inhibits the reaction [DDT results in increased expression of and affects the localization of PKM protein alternative form] (PMID 31724279)
- Acetylcysteine inhibits the reaction [DDT results in increased expression of PKM mRNA alternative form] (PMID 31724279)
- DDT results in increased expression of and affects the localization of PKM protein alternative form (PMID 31724279)
- PKM protein alternative form affects the reaction [DDT results in increased expression of SLC2A1 mRNA] (PMID 31724279)
- [Hexachlorocyclohexane co-treated with Aldrin co-treated with Dieldrin co-treated with Endrin co-treated with Dichlorodiphenyl Dichloroethylene co-treated with Dichlorodiphenyldichloroethane co-treated with DDT co-treated with Simvastatin] results in decreased expression of PLXND1 mRNA (PMID 28263720)
- [Hexachlorocyclohexane co-treated with DDT] results in increased expression of POMC (PMID 16329587)
- DDT inhibits the reaction [[4-(5-benzo(1,3)dioxol-5-yl-4-pyridin-2-yl-1H-imidazol-2-yl)benzamide co-treated with LDN 193189] results in decreased expression of POU5F1 mRNA] (PMID 32949729)
- DDT binds to and results in increased activity of PPARG protein (PMID 33049310)
- aurapten inhibits the reaction [DDT results in increased expression of PTGS2 mRNA] (PMID 20865247)
- zerumbone inhibits the reaction [DDT results in increased expression of PTGS2 mRNA] (PMID 20865247)
- [Hexachlorocyclohexane co-treated with Aldrin co-treated with Dieldrin co-treated with Endrin co-treated with Dichlorodiphenyl Dichloroethylene co-treated with Dichlorodiphenyldichloroethane co-treated with DDT co-treated with Simvastatin] results in decreased expression of RET mRNA (PMID 28263720)
- 2-(2-amino-3-methoxyphenyl)-4H-1-benzopyran-4-one inhibits the reaction [DDT results in increased expression of SLC2A1 mRNA] (PMID 31724279)
- Acetylcysteine inhibits the reaction [DDT results in increased expression of SLC2A1 mRNA] (PMID 31724279)
- Acetylcysteine inhibits the reaction [DDT results in increased phosphorylation of and results in increased expression of STAT3 protein] (PMID 24820114)
- DDT results in increased phosphorylation of and results in increased expression of STAT3 protein (PMID 24820114)
- ruxolitinib inhibits the reaction [DDT results in increased phosphorylation of STAT3 protein] (PMID 24820114)
- WP1066 inhibits the reaction [DDT results in increased phosphorylation of STAT3 protein] (PMID 24820114)
- 13-hydroxy-10-oxo-11-octadecenoic acid inhibits the reaction [DDT results in increased expression of TNF mRNA] (PMID 20865247)
- DDT inhibits the reaction [endotoxin, Escherichia coli results in increased expression of TNF protein] (PMID 28412309)
- SB 203580 inhibits the reaction [DDT results in increased expression of TNF mRNA] (PMID 15603917)
- DDT binds to and results in decreased activity of TSHR protein (PMID 17062616)
- 13-hydroxy-10-oxo-11-octadecenoic acid inhibits the reaction [DDT results in increased expression of VEGFA mRNA] (PMID 20865247)
- aurapten inhibits the reaction [DDT results in increased expression of VEGFA mRNA] (PMID 20865247)
- zerumbone inhibits the reaction [DDT results in increased expression of VEGFA mRNA] (PMID 20865247)

Effects on cell and tissue processes:
- DDT results in increased adipose tissue development, in Liver (PMID 31746186)
- Acetylcysteine inhibits the reaction [DDT results in increased apoptotic process], in Leukocytes, Mononuclear (PMID 15820723)
- DDT results in increased apoptotic process, in Leukocytes, Mononuclear (PMID 15820723)
- DDT affects ATP metabolic process, in Induced Pluripotent Stem Cells (PMID 32949729)
- DDT affects ATP metabolic process, in Neural Stem Cells (PMID 32949729)
- [DDT affects ATP metabolic process] which results in decreased abundance of Adenosine Triphosphate, in Induced Pluripotent Stem Cells (PMID 32949729)
- [DDT affects ATP metabolic process] which results in decreased abundance of Adenosine Triphosphate, in Neural Stem Cells (PMID 32949729)
- Acetylcysteine inhibits the reaction [DDT results in decreased cell-cell adhesion], in Hep G2 Cells (PMID 24820114)
- DDT results in decreased cell-cell adhesion, in Hep G2 Cells (PMID 24820114)
- Acetylcysteine inhibits the reaction [DDT results in increased cell-matrix adhesion], in Hep G2 Cells (PMID 24820114)
- DDT results in increased cell-matrix adhesion, in Hep G2 Cells (PMID 24820114)
- Acetylcysteine inhibits the reaction [DDT results in increased cell population proliferation], in Colon, Cell Line, Tumor (PMID 24968063)
- CTNNB1 protein affects the reaction [DDT results in increased cell population proliferation], in Colon, Cell Line, Tumor (PMID 24968063)
- DDT results in decreased cell population proliferation, in HeLa Cells (PMID 20623010)
- DDT results in increased cell population proliferation, in Mesoderm, Stem Cells (PMID 25014179)
- DDT results in increased cell population proliferation, in Colon, Cell Line, Tumor (PMID 24968063)
- [[[Environmental Pollutants results in increased abundance of DDT] which affects changes to DNA methylation involved in embryo development] which affects genomic imprinting] which results in increased methylation of IGF2 gene, in Placenta (PMID 30005188)
- DDT results in decreased cognition, in Brain (PMID 16818570, 16968864, 26414943)
- DDT results in decreased DNA methylation, in Blood (PMID 20064773)
- [DDT results in increased abundance of Dichlorodiphenyl Dichloroethylene] which affects DNA methylation on cytosine within a CG sequence, in Semen, Spermatozoa (PMID 38294233)
- DDT results in increased estradiol secretion, in MCF-7 Cells (PMID 30817981)
- DDT results in increased estradiol secretion, in Mammary Glands, Human, Cell Line, Tumor (PMID 30817981)
- DDT results in increased estradiol secretion, in Mammary Glands, Human, Fibroblasts, Cell Line (PMID 30817981)
- DDT results in increased fat cell differentiation, in Mesoderm, Stem Cells (PMID 25014179)
- Fulvestrant inhibits the reaction [DDT results in increased fat cell differentiation], in Mesoderm, Stem Cells (PMID 25014179)
- Acetylcysteine inhibits the reaction [DDT results in decreased glutathione biosynthetic process], in Hep G2 Cells (PMID 24820114)
- DDT results in decreased glutathione biosynthetic process, in Hep G2 Cells (PMID 24820114)
- DDT results in decreased glutathione biosynthetic process, in Colon, Cell Line, Tumor (PMID 24968063)
- 2-(2-amino-3-methoxyphenyl)-4H-1-benzopyran-4-one inhibits the reaction [[DDT affects glycolytic process] which results in increased abundance of Lactic Acid], in HCT116 Cells (PMID 31724279)
- 2-(2-amino-3-methoxyphenyl)-4H-1-benzopyran-4-one inhibits the reaction [[DDT affects glycolytic process] which results in increased abundance of Lactic Acid], in Colon, Cell Line, Tumor (PMID 31724279)
- 2-(2-amino-3-methoxyphenyl)-4H-1-benzopyran-4-one inhibits the reaction [[DDT affects glycolytic process] which results in increased metabolism of Glucose], in HCT116 Cells (PMID 31724279)
- 2-(2-amino-3-methoxyphenyl)-4H-1-benzopyran-4-one inhibits the reaction [[DDT affects glycolytic process] which results in increased metabolism of Glucose], in Colon, Cell Line, Tumor (PMID 31724279)
- Acetylcysteine inhibits the reaction [[DDT affects glycolytic process] which results in increased abundance of Lactic Acid], in HCT116 Cells (PMID 31724279)
- Acetylcysteine inhibits the reaction [[DDT affects glycolytic process] which results in increased abundance of Lactic Acid], in Colon, Cell Line, Tumor (PMID 31724279)
- Acetylcysteine inhibits the reaction [[DDT affects glycolytic process] which results in increased metabolism of Glucose], in HCT116 Cells (PMID 31724279)
- Acetylcysteine inhibits the reaction [[DDT affects glycolytic process] which results in increased metabolism of Glucose], in Colon, Cell Line, Tumor (PMID 31724279)
- DDT affects glycolytic process, in HCT116 Cells (PMID 31724279)
- DDT affects glycolytic process, in Colon, Cell Line, Tumor (PMID 31724279)
- [DDT affects glycolytic process] which results in increased abundance of Lactic Acid, in HCT116 Cells (PMID 31724279)
- [DDT affects glycolytic process] which results in increased abundance of Lactic Acid, in Colon, Cell Line, Tumor (PMID 31724279)
- [DDT affects glycolytic process] which results in increased metabolism of Glucose, in HCT116 Cells (PMID 31724279)
- [DDT affects glycolytic process] which results in increased metabolism of Glucose, in Colon, Cell Line, Tumor (PMID 31724279)
- PKM protein alternative form affects the reaction [[DDT affects glycolytic process] which results in increased abundance of Lactic Acid], in HCT116 Cells (PMID 31724279)
- PKM protein alternative form affects the reaction [[DDT affects glycolytic process] which results in increased abundance of Lactic Acid], in Colon, Cell Line, Tumor (PMID 31724279)
- PKM protein alternative form affects the reaction [[DDT affects glycolytic process] which results in increased metabolism of Glucose], in HCT116 Cells (PMID 31724279)
- PKM protein alternative form affects the reaction [[DDT affects glycolytic process] which results in increased metabolism of Glucose], in Colon, Cell Line, Tumor (PMID 31724279)
- [DDT results in increased abundance of Dichlorodiphenyl Dichloroethylene] which affects histone H3-K4 trimethylation, in Semen, Spermatozoa (PMID 38294233)
- DDT affects insulin metabolic process, in Plasma (PMID 31746186)
- DDT results in decreased memory, in Brain (PMID 16968864)
- DDT affects menarche, in Serum (PMID 16299097)
- DDT inhibits the reaction [Aldosterone results in increased mineralocorticoid receptor signaling pathway], in Muscle, Smooth, Vascular, Cells, Cultured (PMID 29149346)
- DDT results in increased mitochondrial depolarization, in Myeloid Progenitor Cells (PMID 31404653)
- DDT affects motor behavior, in Body Regions (PMID 29648420)
- DDT results in increased negative regulation of amyloid-beta clearance, in Brain, Cell Line, Tumor (PMID 34045954)
- DDT inhibits the reaction [Aldosterone results in increased negative regulation of cell population proliferation], in Liver, Cell Line, Tumor (PMID 29149346)
- DDT results in increased negative regulation of cell population proliferation, in Induced Pluripotent Stem Cells (PMID 32949729)
- DDT results in increased negative regulation of cell population proliferation, in Neural Stem Cells (PMID 32949729)
- DDT results in increased negative regulation of DNA-binding transcription factor activity, in Osteoblasts, Cell Line, Tumor (PMID 26022396)
- [DDT results in increased negative regulation of DNA-binding transcription factor activity] which results in decreased susceptibility to Dihydrotestosterone, in Osteoblasts, Cell Line, Tumor (PMID 26022396)
- DDT results in increased negative regulation of interleukin-6 production, in Killer Cells, Natural (PMID 31542660)
- [[Insecticides results in increased abundance of DDT] which results in increased negative regulation of thyroid hormone generation] which results in decreased abundance of Thyroxine, in Blood (PMID 31284115)
- DDT results in increased ossification, in Mesoderm, Stem Cells (PMID 25014179)
- Fulvestrant inhibits the reaction [DDT results in increased ossification], in Mesoderm, Stem Cells (PMID 25014179)
- DDT affects ovulation cycle process, in Ovary (PMID 16299097)
- DDT inhibits the reaction [T0901317 results in increased positive regulation of amyloid-beta clearance], in Brain, Cell Line, Tumor (PMID 34045954)
- [DDT results in decreased expression of NR1H3 protein] which results in decreased positive regulation of amyloid-beta clearance, in Astrocytes, Cell Line, Transformed (PMID 34045954)
- DDT results in increased positive regulation of DNA-binding transcription factor activity, in Osteoblasts, Cell Line, Tumor (PMID 26022396)
- DDT results in increased positive regulation of interleukin-6 production, in Leukocytes, Mononuclear (PMID 31542660)
- DDT results in increased positive regulation of interleukin-6 production, in Lymphocytes (PMID 31542660)
- DDT results in increased positive regulation of intracellular estrogen receptor signaling pathway, in Ovary, Cell Line, Tumor (PMID 26139245)
- DDT results in increased positive regulation of intracellular estrogen receptor signaling pathway, in Osteoblasts, Cell Line, Tumor (PMID 26022396)
- DDT results in decreased progesterone receptor signaling pathway, in Osteoblasts, Cell Line, Tumor (PMID 26022396)
- [DDT results in decreased progesterone receptor signaling pathway] which results in decreased susceptibility to 16 alpha-ethyl-21-hydroxy-19-nor-4-pregnene-3,20-dione, in Osteoblasts, Cell Line, Tumor (PMID 26022396)
- Acetylcysteine inhibits the reaction [[DDT affects reactive oxygen species metabolic process] which results in increased abundance of Reactive Oxygen Species], in HCT116 Cells (PMID 31724279)
- Acetylcysteine inhibits the reaction [[DDT affects reactive oxygen species metabolic process] which results in increased abundance of Reactive Oxygen Species], in Colon, Cell Line, Tumor (PMID 31724279)
- Acetylcysteine inhibits the reaction [DDT results in increased reactive oxygen species metabolic process], in Hep G2 Cells (PMID 24820114)
- Acetylcysteine inhibits the reaction [DDT results in increased reactive oxygen species metabolic process], in Colon, Cell Line, Tumor (PMID 24968063)
- DDT affects reactive oxygen species metabolic process, in HCT116 Cells (PMID 31724279)
- DDT affects reactive oxygen species metabolic process, in Colon, Cell Line, Tumor (PMID 31724279)
- [DDT affects reactive oxygen species metabolic process] which results in increased abundance of Reactive Oxygen Species, in HCT116 Cells (PMID 31724279)
- [DDT affects reactive oxygen species metabolic process] which results in increased abundance of Reactive Oxygen Species, in Colon, Cell Line, Tumor (PMID 31724279)
- DDT results in increased reactive oxygen species metabolic process, in Hep G2 Cells (PMID 24820114)
- DDT results in increased reactive oxygen species metabolic process, in Colon, Cell Line, Tumor (PMID 24968063)
- DDT results in increased response to oxidative stress, in Leukocytes, Mononuclear (PMID 15820723)
- Acetylcysteine inhibits the reaction [DDT results in decreased superoxide dismutase activity], in Hep G2 Cells (PMID 24820114)
- Acetylcysteine inhibits the reaction [DDT results in decreased superoxide dismutase activity], in Colon, Cell Line, Tumor (PMID 24968063)
- DDT results in decreased superoxide dismutase activity, in Hep G2 Cells (PMID 24820114)
- DDT results in decreased superoxide dismutase activity, in Colon, Cell Line, Tumor (PMID 24968063)
- DDT affects telomere maintenance, in Mouth Mucosa (PMID 23774483)
